ZNF836 (Homo sapiens): relations recorded in Comparative Toxicogenomics Database
This database curates links between chemicals and genes. Its gene-to-gene pairs are inferred by rule, often only because both genes are linked to the same chemical, so the cited papers may not show a direct effect.

ZNF836 has its state changed by SLC10A1 [PMID 27129696, 32209977].
ZNF836 is affected by 2,2',4,4'-Tetrabromodiphenyl ether [PMID 19095052]; Lactic Acid [PMID 30851411]; N(alpha)-methyl-L-tryptophan [PMID 31054353]; benzo[a]pyrene [PMID 27901495]; cisplatin [PMID 27594783]; fluorescein 5-isothiocyanate; nickel atom [PMID 25583101]; ozone [PMID 35430440]; sodium arsenite [PMID 34032870]; succimer [PMID 26378955]; sunitinib [PMID 31533062]; torcetrapib [PMID 23228038]; valproic acid [PMID 23179753].